IL17RA: pathway-derived functional interactions
Reactome functional interaction network. Organism: Homo sapiens.

- IL17RA acts on [activation, same complex, shared input] IL17A, IL17F, IL17RC.
- IL17RA is functionally linked, without direction, to [same complex, shared input] IL17C, IL17RB, IL17RE, IL25.